LDLR, low density lipoprotein receptor (Macaca mulatta)

Lipid-related gene in the LIPID MAPS Proteome Database (LMP014296). Gene ID 574283. UniProt Q6S4M2.

Alternate names: low-density lipoprotein receptor;
Map Location: chromosome:19
KEGG pathways: Bile secretion; Endocytosis; Hepatitis C; Ovarian steroidogenesis; Toxoplasmosis
GO function: calcium ion binding (IEA)
GO component: integral component of membrane (IEA)
Domains: EGF-like calcium-binding domain; EGF-like calcium-binding, conserved site; EGF-like, conserved site; EGF-type aspartate/asparagine hydroxylation site; Epidermal growth factor-like domain; Insulin-like growth factor binding protein, N-terminal; LDLR class B repeat; Low-density lipoprotein (LDL) receptor class A repeat; Low-density lipoprotein (LDL) receptor class A, conserved site; Six-bladed beta-propeller, TolB-like